Scand1 (MGI:MGI:1343132)
Organism: Mus musculus
Type: Gene Ontology causal activity model

Annotated activities:
- Scand1 acts causally upstream of or within positive regulation of DNA-templated transcription [direct assay: PMID 10393183]